# Enolase (gene ENO, UniProt Q0BSX3, HMDBP13109); also called 2-phospho-D-glycerate hydro-lyase, 2-phosphoglycerate dehydratase

Organism: Granulibacter bethesdensis CGDNIH1
EC: 4.2.1.11
Specific function: Catalyzes the reversible conversion of 2-phosphoglycerate into phosphoenolpyruvate. It is essential for the degradation of carbohydrates via glycolysis.
Domains: Enolase_C (PF00113), Enolase_N (PF03952)

## Pathways
Biosynthesis of amino acids (map01230); Biosynthesis of secondary metabolites (map01110); Carbon metabolism (map01200); glycolysis; Glycolysis / Gluconeogenesis (map00010); Methane metabolism (map00680); Microbial metabolism in diverse environments (map01120); RNA degradation (map03018)

## Gene Ontology
Biological process: glycolysis
Cellular component: phosphopyruvate hydratase complex; extracellular region; cell surface
Molecular function: phosphopyruvate hydratase activity; magnesium ion binding

## References
PMID 17827295